# LYZ
Type: protein
Organism: Homo sapiens
Identifier: P61626
Protein name: Lysozyme C

Curated causal relations that act on it:
1. ELF4 (ETS-related transcription factor Elf-4) increases the expression of LYZ by transcriptional regulation (indirect).
  Evidence (PMID 14976184; Homo sapiens, leukemia cell): Myeloid elf-1-like factor (mef) or elf4, which is a member of the ets transcription factor family, up-regulates the basal expression of lysozyme gene in epithelial cells and is constitutively localized in the nucleus